Sulfoacetaldehyde
KEGG compound C00593
Also called: 2-Sulfoacetaldehyde; 2-Oxoethanesulfonate

Properties
- Formula: C2H4O4S
- Exact mass: 123.9830
- Mol weight: 124.12

Reactions
- Taurine + 2-Oxoglutarate <=> Sulfoacetaldehyde + L-Glutamate (R01684, EC 2.6.1.55)
- Taurine + H2O + 2 Ferricytochrome c <=> Sulfoacetaldehyde + Ammonia + 2 Ferrocytochrome c + 2 H+ (R01685, EC 1.4.2.-)
- Sulfoacetaldehyde + NADPH + H+ <=> 2-Hydroxyethanesulfonate + NADP+ (R02600, EC 1.1.1.313)
- Sulfoacetaldehyde + Orthophosphate <=> Acetyl phosphate + Sulfite (R05651, EC 2.3.3.15)
- Taurine + Pyruvate <=> Sulfoacetaldehyde + L-Alanine (R05652, EC 2.6.1.77)
- 3-Sulfopyruvate <=> Sulfoacetaldehyde + CO2 (R05774, EC 4.1.1.79)
- Sulfoacetaldehyde + NAD+ + H2O <=> Sulfoacetate + NADH + H+ (R06980, EC 1.2.1.73)
- 2-Hydroxyethanesulfonate + 2 Ferricytochrome c <=> Sulfoacetaldehyde + 2 Ferrocytochrome c + 2 H+ (R06981, EC 1.1.2.-)
- Taurine + H2O + Acceptor <=> Sulfoacetaldehyde + Ammonia + Reduced acceptor (R07167, EC 1.4.99.2)
- [Protein]-S-sulfanyl-L-cysteine + Sulfoacetaldehyde + 4 Reduced ferredoxin + 4 H+ <=> [Protein]-L-cysteine + Coenzyme M + 4 Oxidized ferredoxin (R09153, EC 2.8.1.17)
- Sulfoacetaldehyde + CoA + NADP+ <=> Sulfoacetyl-CoA + NADPH + H+ (R09557, EC 1.2.1.81)
- 4-Deoxy-4-sulfo-D-erythrulose + D-Glyceraldehyde 3-phosphate <=> D-Xylulose 5-phosphate + Sulfoacetaldehyde (R13001, EC 2.2.1.15)
- 2-Hydroxyethanesulfonate + NAD+ <=> Sulfoacetaldehyde + NADH + H+ (R13009, EC 1.1.1.433)
- Sulfoacetaldehyde + NAD+ + CoA <=> Sulfoacetyl-CoA + NADH + H+ (R13565)

Pathways
- Taurine and hypotaurine metabolism (map00430)
- Sulfoquinovose metabolism (map00566)
- Methane metabolism (map00680)
- Metabolic pathways (map01100)
- Microbial metabolism in diverse environments (map01120)
- Biosynthesis of cofactors (map01240)

Modules
- Coenzyme M biosynthesis (M00358)
- Sulfoquinovose degradation, beta-sulfoquinovose => isethionate (M01052)

Cross-references
- CAS: 32797-12-9
- PubChem: 3872
- ChEBI: 17717
- KNApSAcK: C00000763
- J-GLOBAL: J914.381E
